Pathway diagram of the NF signaling pathway (available at https://www
Quercetin in Shengxian Decoction exhibits anti-ferroptosis protective roles in a myocardial infarction model via targeting DPP4/ HMOX1, based on network pharmacology and molecular docking. Yuming Zhai, et al. Front Pharmacol. 2025;16(NA). PMC12069271, F5

Pathway diagram of the NF signaling pathway (available at https://www.kegg.jp)

Automatic matches of the figure's words to Homo sapiens gene names (unchecked): TNF, TRADD, NEB, CYLD, FADD, CASP3, CXCL1, CXCL3, IL6, LIF, IL15, SOCS3, EDA, SELE, FOS, XIAP, MLKL, TRAF2, TRAF3
